1D-1-Guanidino-3-amino-1,3-dideoxy-scyllo-inositol (cpd00953) in ModelSEED biochemistry

formula C7H18N4O4, charge 2, mass 222.0; SMILES NC(=[NH2+])N[C@H]1[C@H](O)[C@@H](O)[C@H](O)[C@@H]([NH3+])[C@@H]1O; InChIKey FXXWDCNDGPHMNA-FUHDGFEASA-P

Synonyms: 1D-3-amino-1-guanidino-1,3-dideoxy-scyllo-inositol; 1D-3-ammmonio-1-guanidiniumyl-1,3-dideoxy-scyllo-inositol dication; N-amidinostreptamine; Amidinostreptamine; D-1-guanidino-3-amino-1,3-dideoxy-scyllo-inositol; amidinostreptamine

KEGG C01298; MetaCyc D-1-GUANIDINO-3-AMINO-13-DIDEOXY-SCYLLO; ChEBI 58035

Consumed in:
- Pyruvate + 1D-1-Guanidino-3-amino-1,3-dideoxy-scyllo-inositol <=> L-Alanine + 1D-1-Guanidino-1-deoxy-3-dehydro-scyllo-inositol (rxn02502, EC 2.6.1.56)
- ATP + 1D-1-Guanidino-3-amino-1,3-dideoxy-scyllo-inositol <=> ADP + N1-Amidinostreptamine 6-phosphate (rxn14189, EC 2.7.1.-)
- ATP + 1D-1-Guanidino-3-amino-1,3-dideoxy-scyllo-inositol <=> ADP + H+ + 1D-1-Guanidino-3-amino-1,3-dideoxy-scyllo-inositol 6-phosphate (rxn39922)